Relations of Homo sapiens CAVIN4 in Comparative Toxicogenomics Database, through Pathway Commons
Pathway Commons computed the links between genes from records about chemicals. Many just mean that two genes share a chemical or a treatment in the cited papers.

CAVIN4 has its state changed by AQP7 [PMID 11972053, 32406909]; AQP9 [PMID 11972053, 19341753, 32406909]; AS3MT [PMID 28537708, 32406909]; CTSL [PMID 23968587, 32406909]; GSTO1 [PMID 16930657, 32406909]; PNP [PMID 12928150, 19248796, 32406909]; SLCO1B1 [PMID 16479312, 32406909].
CAVIN4 is affected by (-)-epigallocatechin 3-gallate [PMID 22079256]; Delta(9)-tetrahydrocannabinol [PMID 29691375]; N(alpha)-methyl-L-tryptophan [PMID 31054353]; all-trans-retinoic acid [PMID 21934132]; arsenite(3-) [PMID 32406909]; bisphenol A [PMID 25181051, 27178563, 29275510]; daunorubicin [PMID 26537877, 28940058]; doxorubicin [PMID 26537877, 28940058, 29803840]; mitoxantrone [PMID 26537877, 28940058]; potassium chromate [PMID 22079256]; sunitinib [PMID 31533062]; triclosan [PMID 28940058]; tris(2-butoxyethyl) phosphate [PMID 29024780].
CAVIN4 is in a complex with G3BP1.